Glutathione metabolism in Escherichia coli
Subsystem of Escherichia_coli_MG1655_HMOs (BioModels MODEL2405300001), a genome-scale metabolic model of Escherichia coli. It holds 13 reactions and 19 genes.
The model assigns no subsystems; reactions are grouped by the KEGG pathway of their KEGG reaction, so a group may be only a fragment of its pathway.

- Cys Gly + H2O → L-Cysteine + Glycine in the cytosol. Alanyl aminopeptidase (cys-gly) (EC 3.4.11.1, 3.4.11.2, 3.4.11.23, 3.4.13.-, 3.4.13.18), encoded by NP_414710.1 or NP_414772.1 or NP_415452.1 or NP_416886.1 or NP_417018.4 or NP_418681.1 or YP_026169.1. Rhea 28783, 28784; KEGG R00899; MetaNetX MNXR95828.
- ATP + L-Cysteine + L-Glutamate → ADP + Gamma-L-Glutamyl-L-cysteine + H+ + Phosphate in the cytosol. Gamma-glutamylcysteine synthetase (EC 6.3.2.2), encoded by NP_417173.1. Rhea 13285, 13286; KEGG R00894; MetaNetX MNXR100074.
- ATP + Gamma-L-Glutamyl-L-cysteine + Glycine → ADP + Reduced glutathione + H+ + Phosphate in the cytosol. Glutathione synthetase (EC 6.3.2.3), encoded by NP_417422.1. Rhea 13557, 13558; KEGG R00497; MetaNetX MNXR100450.
- ATP + Reduced glutathione + Spermidine → ADP + Glutathionylspermidine + H+ + Phosphate in the cytosol. Glutathionylspermidine synthetase (EC 6.3.1.8, 6.3.1.9), encoded by NP_417462.1 or NP_418607.1. Rhea 21272, 21273; KEGG R01917; MetaNetX MNXR100438.
- Glutathionylspermidine + H2O → Reduced glutathione + Spermidine in the cytosol. Glutathionylspermidine amidase (EC 3.5.1.-, 3.5.1.78), encoded by NP_417462.1 or NP_418607.1. Rhea 17173, 17174; KEGG R01918; MetaNetX MNXR100437.
- Oxidized glutathione + H+ + Nicotinamide adenine dinucleotide phosphate - reduced ⇌ 2 Reduced glutathione + Nicotinamide adenine dinucleotide phosphate in the cytosol. Glutathione oxidoreductase (EC 1.8.1.7), encoded by NP_417957.1. Rhea 11740, 11741; KEGG R00115; MetaNetX MNXR100098.
- 2 Reduced glutathione + Hydrogen peroxide → Oxidized glutathione + 2 H2O in the cytosol. Glutathione peridoxase (EC 1.11.1.9), encoded by NP_416225.1. Rhea 16833, 16834; KEGG R00274; MetaNetX MNXR100446.
- Reduced glutathione + H2O → Cys Gly + L-Glutamate in the periplasm. Glutathione hydralase (periplasmic) (EC 3.4.19.13), encoded by NP_417904.1. Rhea 28807, 28808; KEGG R00494; MetaNetX MNXR100136.
- Isocitrate + Nicotinamide adenine dinucleotide phosphate ⇌ 2-Oxoglutarate + CO2 + Nicotinamide adenine dinucleotide phosphate - reduced in the cytosol. Isocitrate dehydrogenase (NADP) (EC 1.1.1.42), encoded by NP_415654.1. Rhea 19629, 19630; KEGG R00267; MetaNetX MNXR100781.
- H+ + Ornithine → CO2 + Putrescine in the cytosol. Ornithine Decarboxylase (EC 4.1.1.17), encoded by NP_415220.1 or NP_417440.4. Rhea 22964, 22965; KEGG R00670; MetaNetX MNXR102209.
- S-Adenosylmethioninamine + Putrescine → 5-Methylthioadenosine + H+ + Spermidine in the cytosol. Spermidine synthase (EC 2.5.1.16), encoded by NP_414663.1. Rhea 12721, 12722; KEGG R01920; MetaNetX MNXR95860.
- 6-Phospho-2-dehydro-D-gluconate + Nicotinamide adenine dinucleotide phosphate - reduced ⇌ 6-Phospho-D-gluconate + 2 H+ + Nicotinamide adenine dinucleotide phosphate in the cytosol. Phosphogluconate 2 dehydrogenase (EC 1.1.1.43), no gene assigned. Rhea 16817, 16818; KEGG R02034; MetaNetX MNXR102540.
- 6-Phospho-D-gluconate + Nicotinamide adenine dinucleotide phosphate → CO2 + Nicotinamide adenine dinucleotide phosphate - reduced + D-Ribulose 5-phosphate in the cytosol. Phosphogluconate dehydrogenase (EC 1.1.1.351, 1.1.1.44), encoded by NP_416533.1. Rhea 10116, 10117; KEGG R01528; MetaNetX MNXR100389.